EC 2.7.1.137: phosphatidylinositol 3-kinase (BRENDA) (part 7 of 10)
Reaction: ATP + 1-phosphatidyl-1D-myo-inositol = ADP + 1-phosphatidyl-1D-myo-inositol 3-phosphate

Protein in Rattus norvegicus: studied in [Herbst 1994, Carpenter 1990, Baxter 1993, Ahmad 1995, Anderwald 2002, Asano 2000, Bezerra 2000, Blondeau 2000, Carrillo 2001, Daniele 1999, Fujioka 2001, Marandi 2001, Muller 1998, Okada 1994b, Saad 1995, Sato 1996, Velloso 1998, Leblais 2004, El-Kholy 2003, Huang 2004, Clarke 2007, Zhang 2006, Zhang 2007, Wu 2008, Gao 2007]; studied in [Maeda 2009, Fukushima 2008, Sun 2008, Hai 2009, Fukushima 2012, Sahu 2013]; genetically obese, fa/fa, Zucker rats [Kessler 2001]; high-salt diet-fed [Ogihara 2001]; high fat-fed rats [Tremblay 2001]; Pik3c2g (O70173) [Ono 1998]; Sprague-Dawley [Good 2008]; Wistar [Li 2008]; Wistar rats [Zhao 2009]; Sprague Dawley rats [Min 2008]; adult male Wistar rats [Pezet 2008]; male SpragueDawley rats [Chae 2009]
Natural substrates and products in Rattus norvegicus: phosphatidylinositol-4,5-bisphosphate + ATP -> ? (involved in signalling pathways leading to mitosis and differentiation) [Baxter 1993]; isoform p110b of the catalytic subunit plays a crucial role in cellular activities evoked acutely by insulin [Asano 2000]; insulin-stimulated IRS-1 association with PI 3-kinase is decreased to 84% in the liver and to 84% in the muscle in the fructose-fed group compared to controls [Bezerra 2000]; PI 3-K pathways is involved in the short-term activation of pyruvate kinase L by insulin in rat hepatocytes [Carrillo 2001]; multiple defects of PI 3-kinase activation, involving both the p85a and the p85b adaptor subunits, may contribute to cardiac insulin resistance [Kessler 2001]; signaling pathways for phosphoinositolglycan-peptide and insulin to glucose transport and metabolism converge at the level of PI 3-kinase [Muller 1998]; in both the liver and muscle of high salt-fed rats, intracellular insulin signaling leading to PI 3-kinase activation is enhanced and insulin action is attenuated [Ogihara 2001]; essential role of phosphatidylinositol 3-kinase in insulin-induced glucose transport and antilipolysis in rat adipocytes [Okada 1994b]; insulin and dexamethasone regulate phosphatidylinositol 3-kinase in Fao hepatoma cells [Saad 1995]; PI 3-kinase activity appears to be an important component of ovariectomy-stimulated bone loss in rats [Sato 1996]; PI 3-kinase is the first step of the insulin signaling pathway to be impaired by high-fat feeding [Tremblay 2001]; insulin signaling in heart involves insulin receptor substrate-1 and insulin receptor substrate-2, activation of phosphatidylinositol 3-kinase [Velloso 1998]; ATP + phosphatidylinositol 4,5-bisphosphate -> ADP + phosphatidylinositol 3,4,5-trisphosphate [Leblais 2004]; the enzyme is involved in beta2-adrenergic receptor/G1-mediated compartmentation of the concurrent Gs-cAMP signaling, negating beta2-AR-induced phospholamban phosphorylation and the positive inotropic and lusitropic responses in cardiomyocytes, regulation of enzyme activity in cell signaling cascades, effects of enzyme inhibition on cellular processes, detailed overview [Leblais 2004]; the lipid-lowering effect of leptin on livers from lean rats is mediated by the enzyme, diet-induced obesity abolishes the effect of leptin on the enzyme and the lipid level and causes leptin resistance [Huang 2004]; PI3-kinase-dependent activation of diacylglycerol kinase and production of phosphatidic acid in caveolae/rafts in response to norepinephrine but not endothelin-1 [Clarke 2007]
Natural substrates and products in Rattus norvegicus: nerve growth factor inhibits Na+/H+ exchange and formula absorption through parallel phosphatidylinositol 3-kinase-mTOR and ERK pathways in thick ascending limb [Good 2008]; HMG-CoA reductase inhibitor regulates endothelial progenitor function through the phosphatidylinositol 3-kinase/AKT signal transduction pathway [Li 2008]; ATP + 1-phosphatidyl-1D-myo-inositol -> ADP + 1-phosphatidyl-1D-myo-inositol 3-phosphate [Fukushima 2008]; activation of PI3K by adenosine leads to induction of hemeoxygenase-1, HO-1, expression in microglia [Min 2008]; ATP + Akt1 -> ADP + Akt1 phosphate (phosphorylation at Ser473, a step in PI3K/Akt signaling) [Pezet 2008]; PI3K is implicated in the phosphorylation of ERK and CaMKII in spinal neurons, and of NR2B subunits of the NMDA receptor, as well as in the increased synthesis of c-Fos and the trafficking of AMPA-R GluR1 subunit, all after formalin injection [Pezet 2008]
Substrates and products in Rattus norvegicus: ATP + 1-phosphatidylinositol -> ADP + phosphatidylinositol 3-phosphate [Herbst 1994, Carpenter 1990, Baxter 1993, Ahmad 1995, Anderwald 2002, Asano 2000, Bezerra 2000, Blondeau 2000, Carrillo 2001, Daniele 1999, Fujioka 2001, Kessler 2001, Marandi 2001, Muller 1998, Ogihara 2001, Okada 1994b, Saad 1995, Sato 1996, Tremblay 2001, Velloso 1998, Ono 1998]; ATP + 1-phosphatidyl-1D-myo-inositol -> ADP + 1-phosphatidyl-1D-myo-inositol 3-phosphate [Carpenter 1990]; ATP + phosphatidylinositol 4,5-bisphosphate -> ADP + phosphatidylinositol 3,4,5-trisphosphate [Carpenter 1990]; ATP + phosphatidylinositol 4-phosphate -> ADP + phosphatidylinositol 3,4-bisphosphate [Carpenter 1990]; ATP + 1-phosphatidyl-1D-myo-inositol -> ADP + 1-phosphatidyl-1D-myo-inositol 3-phosphate (substrate from bovine liver) [Fukushima 2008]; a p110alpha/beta-subunit binds to a p85 regulatory subunit, and this heterodimer is recruited to the membrane through the association with phosphotyrosyl proteins, leading to production of phosphatidylinositol 3,4,5-triphosphate, PIP3, followed by activation of downstream signal pathway(s) [Fukushima 2008]; ATP + Akt1 -> ADP + Akt1 phosphate (phosphorylation at Ser473) [Pezet 2008]
Cofactors in Rattus norvegicus: ATP [Leblais 2004, Maeda 2009, Fukushima 2008, Min 2008, Sun 2008, Pezet 2008, Chae 2009]; ATP (as MgATP2-) [El-Kholy 2003]
Metals and ions in Rattus norvegicus: Ca2+ (no effect at physiological concentrations) [Carpenter 1990]; Mg2+ (required) [Carpenter 1990]; Mg2+ (maximal activation at 5 mM) [Carpenter 1990]; Mn2+ (can partially replace Mg2+ in activation, about 10% of the activity with Mg2+) [Carpenter 1990]; Mg2+ [Leblais 2004, Fukushima 2008]; Mg2+ (as MgATP2-) [El-Kholy 2003]
Activators (+) in Rattus norvegicus: Phosphotyrosine peptides (high-affinity activation of the enzyme requires the simultaneous binding of two phosphorylated YMXM motifs on insulin receptor substrate 1 to the two SH2 domains of the phosphatidylinositol 3'-kinase) [Herbst 1994]; in cells loaded with protein-tyrosine phosphatase antibody, phosphatidylinositol 3'-kinase activity is increased by 38%, respectively, compared with control cells loaded with preimmune IgG [Ahmad 1995]; leptin (1-5 nmol/L stimulates insulin receptor substrate-2 by 280-954% and its associated phosphatidylinositol-3 kinase activity 122-621%. 0.5-25 nmol/L inhibits IRS-1 pY and its associated phosphatidylinositol-3 kinase activity by 20-89%) [Anderwald 2002]; epidermal growth factor induces activation of phosphatidylinositol 3-kinase in rat hepatocyte primary culture [Fujioka 2001]; forskolin (activates enzyme activity) [Leblais 2004]; IGF-1 (stimulates) [Leblais 2004]; stimulation of beta1-adrenergic receptor increases the enzyme activity in cardiomyocyte via the PKA-dependent mechanism involving Gbetagamma [Leblais 2004]; insulin stimulates [El-Kholy 2003]; leptin (increases the activity by 183% in liver at 90 ng/ml, livers and enzymes of rats with diet-induced obesity are resistant to leptin) [Huang 2004]; Insulin (stimulates PI3K activity) [Zhao 2009]; cAMP (PI 3-kinase is activated in response to cAMP or IGF-I, the PI 3-kinase activity bound to its p85 regulatory subunit increases by 1.7fold. cAMP-dependent PI 3-kinase activation plays an important role in the increase in cyclin D1 translation. In contrast, IGF-I-dependent PI 3-kinase activation is required for the increase in cyclin D1 mRNA levels and degradation of p27Kip1) [Fukushima 2008]; IGF-I (PI 3-kinase is activated in response to cAMP or IGF-I. cAMP-dependent PI 3-kinase activation plays an important role in the increase in cyclin D1 translation. In contrast, IGF-I-dependent PI 3-kinase activation is required for the increase in cyclin D1 mRNA levels and degradation of p27Kip1) [Fukushima 2008]; adenosine (adenosine activates PI3K and induces Akt phosphorylation leading to induction of hemeoxygenase-1, HO-1, expression in microglia. Adenosine acts as an endogenous regulator of brain inflammation via modulation of microglial reactive oxygen species production, mechanism, overview) [Min 2008]; nerve growth factor (activates the PI3-K/Akt signaling pathway) [Chae 2009]
Inhibitors (-) in Rattus norvegicus: cardiolipin [Carpenter 1990]; lysophosphatidic acid [Carpenter 1990]; phosphatidic acid [Carpenter 1990]; phosphatidylcholine [Carpenter 1990]; Nonidet P40 [Baxter 1993]; quercetin (5 mM, 70% inhibition) [Baxter 1993]; Wortmannin [Carrillo 2001, Okada 1994b, Sato 1996, Huang 2004, Wu 2008, Good 2008, Min 2008, Pezet 2008]; LY294002 (specific inhibition) [Leblais 2004]; LY294002 (the inhibitor potently, reversibly blocks voltage-dependent K+ channel currents via a direct mechanism, IC50 is 0.009 mM, potentiates glucose-stimulated insulin secretion from MIN6 cells in vivo) [El-Kholy 2003]; LY303511 (the inhibitor potently, reversibly blocks voltage-dependent K+ channel currents via a direct mechanism, IC50 is 0.065 mM) [El-Kholy 2003]; no inhibition by 5,6-dichlorobenzimidazole [El-Kholy 2003]; Wortmannin (specific inhibition, no blockage of whole-cell outward K+ currents) [El-Kholy 2003]; LY294002 [Huang 2004, Good 2008, Fukushima 2008, Min 2008, Sun 2008]; LY294002 (inhibition of PI3-kinase induces apoptotic cell death, which is mediated by inactivation of Akt pathway in rat osteoblasts) [Zhang 2007]; LY294002 (may modulate function of the glycine transporters GlyT1 independent of PI3 kinase inhibition) [Wu 2008]; ethanol (dose-dependent inhibition of insulin receptor substrate-1-associated PI3K activity in skeletal muscle, but not in adipose tissue, ethanol-induced diabetic rats) [Zhao 2009]; LY294002 (a specific inhibitor of PI3K, effectively suppresses the microglia-derived plasminogen-dependent phosphorylation of Akt) [Maeda 2009]; Wortmannin (a specific PI 3-K inhibitor) [Hai 2009]; LY294002 (i.e. 2-(4-morpholinyl)-8-phenyl-4H-1-benzopyran-4-one, a potent PI3K inhibitor, in vitro and vivo inhibition. Spinal application of LY294002 reduces the wind-up of deep dorsal WDR neurons and inhibits electrically evoked responses. Electrically evoked substance P release is not inhibited by LY294002) [Pezet 2008]; Wortmannin (intracerebroventricular injection of leptin significantly increases phosphodiesterase 3B activity by twofold in the hypothalamus. Previous administration of wortmannin, a specific PI3K inhibitor, completely reverses the stimulatory effect of leptin on phosphodiesterase 3B activity in the hypothalamus) [Sahu 2013]
IC50 in Rattus norvegicus: 0.009 mM for LY294002 (the inhibitor potently, reversibly blocks voltage-dependent K+ channel currents via a direct mechanism, IC50 is 0.009 mM, potentiates glucose-stimulated insulin secretion from MIN6 cells in vivo) [El-Kholy 2003]; 0.065 mM for LY303511 (the inhibitor potently, reversibly blocks voltage-dependent K+ channel currents via a direct mechanism, IC50 is 0.065 mM) [El-Kholy 2003]
KM in Rattus norvegicus: 0.004 mM for phosphatidylinositol 4,5-bisphosphate [Carpenter 1990]; 0.009 mM for phosphatidylinositol 4-phosphate [Carpenter 1990]; 0.03 mM for ATP (with phosphatidylinositol 4-phosphate or phosphatidylinositol 4,5-bisphosphate as cosubstrate) [Carpenter 1990]; 0.06 mM for phosphatidylinositol [Carpenter 1990]; 0.06 mM for ATP (with phosphatidylinositol as cosubstrate) [Carpenter 1990]
Specific activity in Rattus norvegicus: 0.058 µmol/min/mg (production of phosphatidylinositol 3,4-diphosphate) [Carpenter 1990]; 0.124 µmol/min/mg (production of phosphatidylinositol 3-phosphate) [Carpenter 1990]; 0.214 µmol/min/mg (production of phosphatidylinositol 3,4,5-triphosphate) [Carpenter 1990]
Function in Rattus norvegicus: metabolism (phosphatidylinositol 3-kinase is closely associated with TGFbeta3 production/secretion in astrocytes. Microglia-derived plasminogen or plasmin facilitates the production/secretion of TGFbeta3 in astrocytes through both PAR-1 and the subsequent signaling cascade including PI3K and Akt) [Maeda 2009]; physiological function (PI 3-kinase activated in response to cAMP or IGF-I stimulus plays important roles in increasing the translation rate or mRNA levels of cyclin D1, respectively. Activation of PI 3-kinase in response to cAMP or IGF-I are essential for marked increases in G1 CDK activities and DNA synthesis. cAMP-dependent PI 3-kinase activation plays an important role in the increase in cyclin D1 translation. In contrast, IGF-I-dependent PI 3-kinase activation is required for the increase in cyclin D1 mRNA levels and degradation of p27Kip1) [Fukushima 2008]; physiological function (PI-3-K and the PI-3-K signaling pathway, besides the MAPK signaling pathway, are involved in the signaling mechanism underlying the neuroprotection of brain-derived neurotrophic factor against hypoxic insult, molecular mechanisms, overview. ERK but not PI-3-K pathway induce CREB phosphorylation) [Sun 2008]; physiological function (differentiation in C6 cells by panaxydol, isolated from the lipophilic fractions of Tienchi ginseng, Panax notoginseng, might be mediated through a PI 3-K-dependent pathway. Treatment of C6 cells with panaxydol causes marked inhibition of growth that is abolished by wortmannin, a PI 3-K inhibitor) [Hai 2009]; physiological function (phosphatidylinositol 3-kinase is a key mediator of central sensitization, induced by intraplantar formalin, the spinal cord phenomenon associated with persistent afferent inputs and contributing to chronic pain states, in painful inflammatory conditions) [Pezet 2008]; metabolism (the PI3-K/Akt pathway plays a pivotal role in controlling the survival of neurons, although this activity declines during the aging process. NGF receptors and the PI3-K signaling pathway strongly influence cell survival) [Chae 2009]; physiological function (the PI3-K/Akt pathway plays a pivotal role in controlling the survival of neurons, although this activity declines during the aging process. NGF receptors and the PI3-K signaling pathway strongly influence cell survival) [Chae 2009]; physiological function (insulin-like growth factor-I stimulation leads to prolonged association of phosphatidylinositol 3-kinase with insulin-like growth factor-I receptor. Phosphatidylinositol 3-kinase activity is present in this complex in thyrocytes and fibroblasts. Insulin-like growth factor-I withdrawal in mid-G1 phase impairs the association of phosphatidylinositol 3-kinase with insulin-like growth factor-I receptor and suppresses DNA synthesis the same as when phosphatidylinositol 3-kinase inhibitor is added. Residues Tyr1316-X-X-Met of insulin-like growth factor-I receptor function as a phosphatidylinositol 3-kinase binding sequence when this tyrosine is phosphorylated. In cells expressing exogenous mutant insulin-like growth factor-I receptor in which Tyr1316 is substituted with Phe, insulin-like growth factor-I stimulation induces tyrosine phosphorylation of insulin-like growth factor-I receptor and insulin receptor substrates-1/2, but mutated insulin-like growth factor-IR fails to bind phosphatidylinositol 3-kinase and to induce maximal phosphorylation of GSK3 and cell proliferation in response to insulin-like growth factor-I. Phosphatidylinositol 3-kinase activity bound to insulin-like growth factor-I receptor, which is continuously sustained by insulin-like growth factor-I stimulation, is required for insulin-like growth factor-I-induced cell proliferation) [Fukushima 2012]
Function in Rattus norvegicus: physiological function (intracerebroventricular injection of leptin significantly increases phosphodiesterase 3B activity by twofold in the hypothalamus. Previous administration of wortmannin, a specific PI3K inhibitor, completely reverses the stimulatory effect of leptin on phosphodiesterase 3B activity in the hypothalamus. PI3K but not Akt acts as an upstream regulator of the PDE3B pathway of leptin signalling in the rat hypothalamus) [Sahu 2013]
Localisation in Rattus norvegicus: cytosol [Herbst 1994, Carpenter 1990]; endoplasmic reticulum (the enzyme translocates onto liver endoplasmic reticulum) [Daniele 1999]; microsome (insulin-triggered mechanism of translocation of PI3K onto microsomes occurs in the liver of rats during refeeding) [Daniele 1999]; membrane [Okada 1994b, Maeda 2009]; juxtanuclear Golgi region [Ono 1998]; nuclear membrane (at low levels) [Ono 1998]; plasma membrane (at low levels) [Ono 1998]
Source tissue in Rattus norvegicus: adipocyte (3T3-L1) [Herbst 1994, Asano 2000]; liver [Carpenter 1990, Anderwald 2002, Bezerra 2000, Daniele 1999, Ogihara 2001, Huang 2004]; brain [Baxter 1993, Min 2008]; cell culture (PC12 cells) [Baxter 1993]; cell culture (PC 12 cells) [Baxter 1993]; cell culture (KRC-7 hepatoma cells) [Ahmad 1995]; adipocyte (during differentiation of 3T3-L1 cells into adipocytes, isoform p110b is up-regulated approximately 10-fold, expression of p110a is unaltered) [Asano 2000]; muscle [Bezerra 2000, Ogihara 2001]; hepatocyte [Carrillo 2001, Fujioka 2001]; cell culture (hepatocyte primary culture) [Fujioka 2001]; small intestine [Marandi 2001]; adipocyte [Muller 1998, Okada 1994b]; cell culture (Fao hepatoma cells) [Saad 1995]; hepatoma cell (Fao hepatoma cells) [Saad 1995]; muscle (skeletal muscle) [Tremblay 2001]; heart [Velloso 1998, Leblais 2004]; liver (expression increases during liver regeneration after partial hepatectomy with maximal expression after the growth period, PI3K-IIgamma may function mainly in highly differentiated hepatic cells) [Ono 1998]; cardiac myocyte [Leblais 2004]; insulinoma cell [El-Kholy 2003]; pancreatic beta cell [El-Kholy 2003]; pancreatic islet [El-Kholy 2003]; mesenteric artery [Clarke 2007]; brain (nuclear accumbens shell and core, prefrontal cortex) [Zhang 2006]; nucleus accumbens (shell and core. Cocaine sensitization decreases PI3K activity in nuclear accumbens core. The changes are not normalized following the reversal of cocaine-sensitization. Cocaine-sensitized animals exhibited increased PI3K activity in the nuclear accumbens shell, and this increase is reversed by combined pergolide/ondansetron treatment. Selective enhancement of the PI3K activity in the NAc shell may be one of key alterations underlying the long-term cocaine sensitization) [Zhang 2006]; prefrontal cortex (cocaine sensitization increases PI3K activity. The changes are not normalized following the reversal of cocaine-sensitization) [Zhang 2006]; osteoblast (inhibition of PI3-kinase induces apoptotic cell death, which is mediated by inactivation of Akt pathway in rat osteoblasts) [Zhang 2007]; primary culture (of rat embryonic cortex) [Wu 2008]; heart (activation of the prosurvival phosphatidylinositol 3-kinase-Akt pathway is involved in the protective action of poly(ADP-ribose) polymerase 1 inhibition in a model of donor heart procurement and hypothermic storage) [Gao 2007]; adipose tissue [Zhao 2009]; skeletal muscle [Zhao 2009]
Source tissue in Rattus norvegicus: astrocyte [Maeda 2009]; FRTL-5 cell (thyroid follicular cell line) [Fukushima 2008]; microglia [Min 2008]; brain (embryonic) [Sun 2008]; neuron (primary, cortical) [Sun 2008]; C6 glioma cell [Hai 2009]; glioma cell [Hai 2009]; neuron [Pezet 2008, Chae 2009]; spinal cord [Pezet 2008]; hippocampus [Chae 2009]; FRTL-5 cell (ATCC CRL8305) [Fukushima 2012]; hypothalamus [Sahu 2013]
Post-translational modification in Rattus norvegicus: phosphoprotein (p85 subunit is rapidly phosphorylated in response to insulin) [Marandi 2001]; phosphoprotein (PI3-K is activated by phosphorylation through serine/threonine protein kinases) [Chae 2009]
Subunits in Rattus norvegicus: dimer (1 * 110000 + 1 * 85000, SDS-PAGE) [Carpenter 1990]; isoforms of the p110 catalytic subunit: p110a or p110b [Asano 2000]; heterodimer (a p110alpha/beta-subunit binds to a p85 regulatory subunit, and this heterodimer is recruited to the membrane through the association with phosphotyrosyl proteins, leading to production of phosphatidylinositol 3,4,5-triphosphate, PIP3, followed by activation of downstream signal pathway(s)) [Fukushima 2008]
Molecular weight in Rattus norvegicus: 85000 Da (1 * 110000 + 1 * 85000, SDS-PAGE) [Carpenter 1990]; 110000 Da (1 * 110000 + 1 * 85000, SDS-PAGE) [Carpenter 1990]; 190000 Da (gel filtration) [Carpenter 1990]
pH optimum in Rattus norvegicus: 7-8 [Carpenter 1990]; 7.2-7.3 (assay at) [El-Kholy 2003]; 7.5 (assay at) [Fukushima 2008]
pH range in Rattus norvegicus: 6.5-9 (pH 6.5: about 80% of maximal activity, pH 9.0: about 40% of maximal activity) [Carpenter 1990]
Temperature optimum in Rattus norvegicus: 37 °C (assay at) [El-Kholy 2003]; 25 °C (assay at) [Fukushima 2008]
Names used in Rattus norvegicus: p85/p110 type phosphatidylinositol kinase [Asano 2000]; phosphatidylinositol 3-kinase [Leblais 2004, El-Kholy 2003, Huang 2004, Zhang 2006]; PI3K [Leblais 2004, El-Kholy 2003, Zhang 2006, Zhao 2009, Maeda 2009, Fukushima 2008, Min 2008, Pezet 2008]; PI 3-kinase [Huang 2004, Fukushima 2008]; PI3-kinase [Clarke 2007, Zhang 2007]; PI3 kinase [Wu 2008]; phosphatidylinositol 3 kinase [Maeda 2009]; PI-3-K [Sun 2008]; PI 3-K [Hai 2009]; PI3-K [Chae 2009]

References:
[Herbst 1994] Herbst, J.J.; Andrews, G.; Contillo, L.; Lamphere, L.; Gardner, J.; Lienhard, G.E.; Gibbs, E.M. Potent activation of phosphatidylinositol 3-kinase by simple phosphotyrosine peptides derived from insulin receptor substrate 1 containing two YMXM motifs for binding SH2 domains (1994), Biochemistry, 33, 9376-9381.
[Carpenter 1990] Carpenter, C.L.; Duckworth, B.C.; Auger, K.R.; Cohen, B.; Schaffhausen, B.S.; Cantley, L.C. Purification and characterization of phosphoinositide 3-kinase from rat liver (1990), J. Biol. Chem., 265, 19704-19711.
[Baxter 1993] Baxter, R.M.; Bramham, J.; Thomason, P.A.; Downes, C.P.; Carter, A.N. Characterisation of phosphatidylinositol 3-kinase in PC12 cell extracts and isolation of the enzyme from rat brain extracts (1993), Biochem. Soc. Trans., 21, 359S.
[Ahmad 1995] Ahmad, F.; Li, P.M.; Meyerovitch, J.; Goldstein, B.J. Osmotic loading of neutralizing antibodies demonstrates a role of protein-tyrosine phosphatase 1B in negative regulation of the insulin action pathway (1995), J. Biol. Chem., 270, 20503-20508.
[Anderwald 2002] Anderwald, C.; Muller, G.; Koca, G.; Furnsinn, C.; Waldhausl, W.; Roden, M. Short-term leptin-dependent inhibition of hepatic gluconeogenesis is mediated by insulin receptor substrate-2 (2002), Mol. Endocrinol., 16, 1612-1628.
[Asano 2000] Asano, T.; Kanda, A.; Katagiri, H.; Nawano, M.; Ogihara, T.; Inukai, K.; Anai, M.; Fukushima, Y.; Yazaki, Y.; Kikuchi, M.; Hooshmand-Rad, R.; Heldin, C.H.; Oka, Y.; Funaki, M. p110b is up-regulated during differentiation of 3T3-L1 cells and contributes to the highly insulin-responsive glucose transport activity (2000), J. Biol. Chem., 275, 17671-17676.
[Bezerra 2000] Bezerra, R.M.N.; Ueno, M.; Silva, M.S.; Tavares, D.Q.; Carvalho, C.R.O.; Saad, M.J.A. A high fructose diet affects the early steps of insulin action in muscle and liver of rats (2000), J. Nutr., 130, 1531-1535.
[Blondeau 2000] Blondeau, F.; Laporte, J.; Bodin, S.; Superti-Furga, G.; Payrastre, B.; Mandel, J.L. Myotubularin, a phosphatase deficient in myotubular myopathy, acts on phosphatidylinositol 3-kinase and phosphatidylinositol 3-phosphate pathway (2000), Hum. Mol. Genet., 9, 2223-2229.
[Carrillo 2001] Carrillo, J.J.; Ibares, B.; Esteban-Gamboa, A.; Feliu, J.E. Involvement of both phosphatidylinositol 3-kinase and p44/p42 mitogen-activated protein kinase pathways in the short-term regulation of pyruvate kinase L by insulin (2001), Endocrinology, 142, 1057-1064.
[Daniele 1999] Daniele, N.; Rajas, F.; Payrastre, B.; Mauco, G.; Zitoun, C.; Mithieux, G. Phosphatidylinositol 3-kinase translocates onto liver endoplasmic reticulum and may account for the inhibition of glucose-6-phosphatase during refeeding (1999), J. Biol. Chem., 274, 3597-3601.
[Fujioka 2001] Fujioka, T.; Ui, M. Involvement of insulin receptor substrates in epidermal growth factor induced activation of phosphatidylinositol 3-kinase in rat hepatocyte primary culture (2001), Eur. J. Biochem., 268, 25-34.
[Kessler 2001] Kessler, A.; Uphues, I.; Ouwens, D.M.; Till, M.; Eckel, J. Diversification of cardiac insulin signaling involves the p85a/b subunits of phosphatidylinositol 3-kinase (2001), Am. J. Physiol., 280, E65-E74.
[Marandi 2001] Marandi, S.; De Keyser, N.; Saliez, A.; Maernoudt, A.S.; Sokal, E.M.; Stilmant, C.; Rider, M.H.; Buts, J.P. Insulin signal transduction in rat small intestine: role of MAP kinases in expression of mucosal hydrolases (2001), Am. J. Physiol., 280, G229-G240.
[Muller 1998] Muller, G.; Wied, S.; Piossek, C.; Bauer, A.; Bauer, J.; Frick, W. Convergence and divergence of the signaling pathways for insulin and phosphoinositolglycans (1998), Mol. Med., 4, 299-323.
[Ogihara 2001] Ogihara, T.; Asano, T.; Ando, K.; Chiba, Y.; Sekine, N.; Sakoda, H.; Anai, M.; Onishi, Y.; Fujishiro, M.; Ono, H.; Shojima, N.; Inukai, K.; Fukushima, Y.; Kikuchi, M.; Fujita, T. Insulin resistance with enhanced insulin signaling in high-salt diet-fed rats (2001), Diabetes, 50, 573-583.
[Okada 1994b] Okada, T.; Kawano, Y.; Sakakibara, T.; Hazeki, O.; Ui, M. Essential role of phosphatidylinositol 3-kinase in insulin-induced glucose transport and antilipolysis in rat adipocytes. Studies with a selective inhibitor wortmannin (1994), J. Biol. Chem., 269, 3568-3573.
[Saad 1995] Saad, M.J.A.; Folli, F.; Kahn, C.R. Insulin and dexamethasone regulate insulin receptors, insulin receptor substrate-1, and phosphatidylinositol 3-kinase in Fao hepatoma cells (1995), Endocrinology, 136, 1579-1588.
[Sato 1996] Sato, M.; Bryant, H.U.; Dodge, J.A.; Davis, H.; Matter, W.F.; Vlahos, C.J. Effects of wortmannin analogs on bone in vitro and in vivo (1996), J. Pharmacol. Exp. Ther., 277, 543-550.
[Tremblay 2001] Tremblay, F.; Lavigne, C.; Jacques, H.; Marette, A. Defective insulin-induced GLUT4 translocation in skeletal muscle of high fat-fed rats is associated with alterations in both Akt/protein kinase B and atypical protein kinase C (z/l) activities (2001), Diabetes, 50, 1901-1910.
[Velloso 1998] Velloso, L.A.; Carvalho, C.R.O.; Rojas, F.A.; Folli, F.; Saad, M.J.A. Insulin signaling in heart involves insulin receptor substrates-1 and -2, activation of phosphatidylinositol 3-kinase and the JAK 2-growth related pathway (1998), Cardiovasc. Res., 40, 96-102.
[Ono 1998] Ono, F.; Nakagawa, T.; Saito, S.; Owada, Y.; Sakagami, H.; Goto, K.; Suzuki, M.; Matsuno, S.; Kondo, H. A novel class II phosphoinositide 3-kinase predominantly expressed in the liver and its enhanced expression during liver regeneration (1998), J. Biol. Chem., 273, 7731-7736.
[Leblais 2004] Leblais, V.; Jo, S.H.; Chakir, K.; Maltsev, V.; Zheng, M.; Crow, M.T.; Wang, W.; Lakatta, E.G.; Xiao, R.P. Phosphatidylinositol 3-kinase offsets cAMP-mediated positive inotropic effect via inhibiting Ca2+ influx in cardiomyocytes (2004), Circ. Res., 95, 1183-1190.
[El-Kholy 2003] El-Kholy, W.; Macdonald, P.E.; Lin, J.H.; Wang, J.; Fox, J.M.; Light, P.E.; Wang, Q.; Tsushima, R.G.; Wheeler, M.B. The phosphatidylinositol 3-kinase inhibitor LY294002 potently blocks K(V) currents via a direct mechanism (2003), FASEB J., 17, 720-722.
[Huang 2004] Huang, W.; Dedousis, N.; Bhatt, B.A.; O'Doherty, R.M. Impaired activation of phosphatidylinositol 3-kinase by leptin is a novel mechanism of hepatic leptin resistance in diet-induced obesity (2004), J. Biol. Chem., 279, 21695-21700.
[Clarke 2007] Clarke, C.J.; Ohanian, V.; Ohanian, J. Norepinephrine and endothelin activate diacylglycerol kinases in caveolae/rafts of rat mesenteric arteries: agonist-specific role of PI3-kinase (2007), Am. J. Physiol. Heart Circ. Physiol., 292, H2248-H2256.
[Zhang 2006] Zhang, X.; Mi, J.; Wetsel, W.C.; Davidson, C.; Xiong, X.; Chen, Q.; Ellinwood, E.H.; Lee, T.H. PI3 kinase is involved in cocaine behavioral sensitization and its reversal with brain area specificity (2006), Biochem. Biophys. Res. Commun., 340, 1144-1150.
[Zhang 2007] Zhang, Y.; Zhang, L.; Yan, M.; Zheng, X. Inhibition of phosphatidylinositol 3-kinase causes cell death in rat osteoblasts through inactivation of Akt (2007), Biomed. Pharmacother., 61, 277-284.
[Wu 2008] Wu, Z.L.; OKane, T.M.; Connors, T.J.; Marino, M.J.; Schaffhauser, H. The phosphatidylinositol 3-kinase inhibitor LY 294002 inhibits GlyT1-mediated glycine uptake (2008), Brain Res., 1227, 42-51.
[Good 2008] Good, D.W.; George, T.; Watts, B.A. Nerve growth factor inhibits Na+/H+ exchange and formula absorption through parallel phosphatidylinositol 3-kinase-mTOR and ERK pathways in thick ascending limb (2008), J. Biol. Chem., 283, 26602-26611.
[Gao 2007] Gao, L.; Kwan, J.C.; Macdonald, P.S.; Yang, L.; Preiss, T.; Hicks, M. Improved poststorage cardiac function by poly (ADP-ribose) polymerase inhibition: role of phosphatidylinositol 3-kinase Akt pathway (2007), Transplantation, 84, 380-386.
[Li 2008] Li, X.; Xu, B. HMG-CoA reductase inhibitor regulates endothelial progenitor function through the phosphatidylinositol 3-kinase/AKT signal transduction pathway (2008), Appl. Biochem. Biotechnol., 157, 545-553.
[Zhao 2009] Zhao, L.N.; Hao, L.P.; Yang, X.F.; Ying, C.J.; Yu, D.; Sun, X.F. The diabetogenic effects of excessive ethanol: reducing beta-cell mass, decreasing phosphatidylinositol 3-kinase activity and GLUT-4 expression in rats (2009), Br. J. Nutr., 101, 1467-1473.
[Maeda 2009] Maeda, S.; Nakajima, K.; Tohyama, Y.; Kohsaka, S. Characteristic response of astrocytes to plasminogen/plasmin to upregulate transforming growth factor beta 3 (TGFbeta3) production/secretion through proteinase-activated receptor-1 (PAR-1) and the downstream phosphatidylinositol 3-kinase (PI3K)-Akt/PKB si (2009), Brain Res., 1305, 1-13.
[Fukushima 2008] Fukushima, T.; Nedachi, T.; Akizawa, H.; Akahori, M.; Hakuno, F.; Takahashi, S. Distinct modes of activation of phosphatidylinositol 3-kinase in response to cyclic adenosine 3',5'-monophosphate or insulin-like growth factor I play different roles in regulation of cyclin D1 and p27Kip1 in FRTL-5 cells (2008), Endocrinology, 149, 3729-3742.
[Min 2008] Min, K.J.; Kim, J.H.; Jou, I.; Joe, E.H. Adenosine induces hemeoxygenase-1 expression in microglia through the activation of phosphatidylinositol 3-kinase and nuclear factor E2-related factor 2 (2008), Glia, 56, 1028-1037.
[Sun 2008] Sun, X.; Zhou, H.; Luo, X.; Li, S.; Yu, D.; Hua, J.; Mu, D.; Mao, M. Neuroprotection of brain-derived neurotrophic factor against hypoxic injury in vitro requires activation of extracellular signal-regulated kinase and phosphatidylinositol 3-kinase (2008), Int. J. Dev. Neurosci., 26, 363-370.
[Hai 2009] Hai, J.; Lin, Q.; Lu, Y. Phosphatidylinositol 3-kinase activity is required for the induction of differentiation in C6 glioma cells by panaxydol (2009), J. Clin. Neurosci., 16, 444-448.
[Pezet 2008] Pezet, S.; Marchand, F.; DMello, R.; Grist, J.; Clark, A.K.; Malcangio, M.; Dickenson, A.H.; Williams, R.J.; McMahon, S.B. Phosphatidylinositol 3-kinase is a key mediator of central sensitization in painful inflammatory conditions (2008), J. Neurosci., 28, 4261-4270.
[Chae 2009] Chae, C.H.; Kim, H.T. Forced, moderate-intensity treadmill exercise suppresses apoptosis by increasing the level of NGF and stimulating phosphatidylinositol 3-kinase signaling in the hippocampus of induced aging rats (2009), Neurochem. Int., 55, 208-213.
[Fukushima 2012] Fukushima, T.; Nakamura, Y.; Yamanaka, D.; Shibano, T.; Chida, K.; Minami, S.; Asano, T.; Hakuno, F.; Takahashi, S. Phosphatidylinositol 3-kinase (PI3K) activity bound to insulin-like growth factor-I (IGF-I) receptor, which is continuously sustained by IGF-I stimulation, is required for IGF-I-induced cell proliferation (2012), J. Biol. Chem., 287, 29713-29721.
[Sahu 2013] Sahu, A.; Koshinaka, K.; Sahu, M. Phosphatidylinositol 3-kinase is an upstream regulator of the phosphodiesterase 3B pathway of leptin signalling that may not involve activation of Akt in the rat hypothalamus (2013), J. Neuroendocrinol., 25, 168-179.